MNXR97195: Transport of docosapentenoylcoa into peroxisomes.

Reaction: (4Z,7Z,10Z,13Z,16Z)-docosapentaenoyl-CoA [side 1] + H(+) [side 2] + ADP [side 2] + phosphate [side 2] = (4Z,7Z,10Z,13Z,16Z)-docosapentaenoyl-CoA [side 2] + ATP [side 2] + H2O [side 2]
Mass and charge balanced. Transport between compartments.
Compounds:
- (4Z,7Z,10Z,13Z,16Z)-docosapentaenoyl-CoA (MNXM1106061; chebi:76368), C43H64N7O17P3S, charge -4, SMILES CCCCC/C=C\C/C=C\C/C=C\C/C=C\C/C=C\CCC(=O)SCCNC(=O)CCNC(=O)[C@H](O)C(C)(C)COP(=O)([O-])OP(=O)([O-])OC[C@H]1O[C@@H](N2C=NC3=C2N=CN=C3N)[C@H](O)[C@@H]1OP(=O)([O-])[O-]
- H(+) (MNXM1; mnx:PROTON), H, charge 1, SMILES [H+]
- ADP (MNXM40333; chebi:456216), C10H12N5O10P2, charge -3, SMILES NC1=NC=NC2=C1N=CN2[C@@H]1O[C@H](COP(=O)([O-])OP(=O)([O-])[O-])[C@@H](O)[C@H]1O
- phosphate (MNXM9; chebi:43474), HO4P, charge -2, SMILES [H]OP(=O)([O-])[O-]
- ATP (MNXM3; chebi:30616), C10H12N5O13P3, charge -4, SMILES NC1=NC=NC2=C1N=CN2[C@@H]1O[C@H](COP(=O)([O-])OP(=O)([O-])OP(=O)([O-])[O-])[C@@H](O)[C@H]1O
- H2O (WATER; mnx:WATER), H2O, charge 0, SMILES [H]O[H]

The same reaction in each source database:
- BiGG DCSPTN1COAtxc (Transport of docosapentenoylcoa into peroxisomes.): ADP C10H12N5O10P2 [cytosol] + H+ [cytosol] + Phosphate [cytosol] + Docosa-4,7,10,13,16-pentaenoyl coenzyme A [peroxisome] = ATP C10H12N5O13P3 [cytosol] + H2O H2O [cytosol] + Docosa-4,7,10,13,16-pentaenoyl coenzyme A [cytosol]
- VMH DCSPTN1COAtxc: Water [cytosol] + ATP [cytosol] + docosa-4,7,10,13,16-pentaenoyl coenzyme A [cytosol] => h [cytosol] + ADP [cytosol] + hydrogenphosphate [cytosol] + docosa-4,7,10,13,16-pentaenoyl coenzyme A [peroxisome]
